isopropamide iodide
Homo sapiens, Comparative Toxicogenomics Database, MeSH C084831

Interactions in context:
- isopropamide iodide inhibits the reaction [SLC22A2 protein results in increased uptake of 4-(4-dimethylaminostyryl)-1-methylpyridinium] (PMID 21599003)
